# ATG4

Organism: Saccharomyces cerevisiae S288C
Source: Gene Ontology annotations (SGD)

Targets (1):
- ATG8 (S000000174), ubiquitin-like protein ATG8: target of cysteine-type endopeptidase activity, direct assay, PMID 11038174; target of cysteine-type endopeptidase activity, mutant phenotype, PMID 11038174

Regulator gene: S000005167, cysteine protease ATG4
